MUS81 (MUS81 endonuclease homolog (S. cerevisiae))
Signalling relations curated in SPIKE. Organism: Homo sapiens.

Member of: MUS81-EME1 (complex)
Upstream: DCLRE1B activates (+) the regulation of the regulation of DSB by ICL by MUS81-EME1 by physical interaction, acting on MUS81 [Bae 2008, PMID 18469862]
Interacts with: EME1 (IP) [PMID 16189514, 18469862]; CHEK2 (IP) [PMID 16189514]; DCLRE1B (IP) [PMID 18469862]; RAD54L (IP) [PMID 19017809]